Ortholog: peroxiredoxin 3
KEGG ortholog K20011
Symbol: PRDX3
EC: 1.11.1.24, 1.11.1.25

Diseases
- Autosomal recessive spinocerebellar ataxias (H01891)
- Punctiform and polychromatic pre-Descemet corneal dystrophy (H02977)

Functional classification
- KEGG Orthology (KO) > Brite Hierarchies > Protein families: signaling and cellular processes > Exosome
- Enzymes > 1. Oxidoreductases > 1.11  Acting on a peroxide as acceptor > 1.11.1  Peroxidases > 1.11.1.24  thioredoxin-dependent peroxiredoxin
- Enzymes > 1. Oxidoreductases > 1.11  Acting on a peroxide as acceptor > 1.11.1  Peroxidases > 1.11.1.25  glutaredoxin-dependent peroxiredoxin
- Exosome > Exosomal proteins > Exosomal proteins of other body fluids (saliva and urine)

Genes in model organisms
- Homo sapiens (human): PRDX3
- Mus musculus (house mouse): Prdx3
- Drosophila melanogaster (fruit fly): Prx3
- Caenorhabditis elegans (nematode): prdx-3
- Rattus norvegicus (rat): Prdx3
- Danio rerio (zebrafish): prdx3

Cross-references
- GO: 0008379

References
- Masaki M et al. Mixed lineage kinase LZK and antioxidant protein-1 activate NF-kappaB synergistically. Eur J Biochem 270:76-83 (2003) doi:10.1046/j.1432-1033.2003.03363.x
- Hanschmann EM et al. Both thioredoxin 2 and glutaredoxin 2 contribute to the reduction of the mitochondrial 2-Cys peroxiredoxin Prx3. J Biol Chem 285:40699-705 (2010) doi:10.1074/jbc.M110.185827
